Reaction: Pail345p hs 18 2 20 4 (MNXM147557) + ADP (MNXM40333) = Pail45p hs 18 2 20 4 (MNXM147566) + ATP (MNXM3)
Not balanced or not checked.

The same reaction in each source database:
- BiGG: ADP C10H12N5O10P2 + H+ + Pail345p hs 18 2 20 4[c] = ATP C10H12N5O13P3 + Pail45p hs 18 2 20 4[c]

Names: PI4P5K 18 2 20 4

Source identifiers: BiGG PI4P5K_18_2_20_4
MetaNetX MNXR102786
